Ssh1 (MGI:MGI:2686240)
Organism: Mus musculus
Type: Gene Ontology causal activity model

Annotated activities:
- Ssh1 acts causally upstream of or within cellular response to ATP [sequence orthology: PMID 19000834]
- Ssh1 acts causally upstream of or within regulation of protein metabolic process [sequence orthology: PMID 19000834]
- Ssh1 has phosphoprotein phosphatase activity [sequence orthology: PMID 19000834]